Left side:
- a ribonucleotide in U6 snRNA: GENERIC:16262; reactive part ribonucleotide residue (CHEBI:90675)
- S-adenosyl-L-methionine [S-adenosyl-L-methionine zwitterion]: CHEBI:59789; formula C15H23N6O5S, charge 1; SMILES C[S+](CC[C@H]([NH3+])C(=O)[O-])C[C@H]1O[C@@H](n2cnc3c(N)ncnc32)[C@H](O)[C@@H]1O
Right side:
- a 2'-O-methylribonucleotide in U6 snRNA: GENERIC:16263; reactive part 2'-O-methylribonucleotide residue (CHEBI:90676)
- S-adenosyl-L-homocysteine [S-adenosyl-L-homocysteine zwitterion]: CHEBI:57856; formula C14H20N6O5S, charge 0; SMILES Nc1ncnc2c1ncn2[C@@H]1O[C@H](CSCC[C@H]([NH3+])C(=O)[O-])[C@@H](O)[C@H]1O
- H(+) [hydron]: CHEBI:15378; formula H, charge 1; SMILES [H+]
Reaction SMILES (left to right): *O[C@H]1[C@@H](O)[C@H](*)O[C@@H]1COP(*)(=O)[O-].C[S+](CC[C@H]([NH3+])C(=O)[O-])C[C@H]1O[C@@H](N2C=NC3=C2N=CN=C3N)[C@H](O)[C@@H]1O>>*O[C@H]1[C@@H](OC)[C@H](*)O[C@@H]1COP(*)(=O)[O-].NC1=NC=NC2=C1N=CN2[C@@H]1O[C@H](CSCC[C@H]([NH3+])C(=O)[O-])[C@@H](O)[C@H]1O.[H+]
Status: approved, chemically balanced.

Enzymes curated in Swiss-Prot (4 proteins, 4 organisms):
- Homo sapiens (Human): FBL, rRNA 2'-O-methyltransferase fibrillarin (P22087; physiological direction left-to-right; curator inference; PMID:32017898)
- Mus musculus (Mouse): Fbl, rRNA 2'-O-methyltransferase fibrillarin (P35550; physiological direction left-to-right; curator inference; PMID:32017896)
- Rattus norvegicus (Rat): Fbl, rRNA 2'-O-methyltransferase fibrillarin (P22509; physiological direction left-to-right; by similarity)
- Xenopus laevis (African clawed frog): fbl, rRNA 2'-O-methyltransferase fibrillarin (P22232; physiological direction left-to-right; by similarity)

Literature: PMID:32017896, PMID:32017898

These participants make up RHEA:63088: a ribonucleotide in U6 snRNA + S-adenosyl-L-methionine = a 2'-O-methylribonucleotide in U6 snRNA + S-adenosyl-L-homocysteine + H(+)
Gene Ontology function: GO:0180021 U6 snRNA 2'-O-ribose methyltransferase activity
